A biochemical reaction

## Equation
Phosphoenolpyruvate + D-Erythrose 4-phosphate + H2O <=> 2-Dehydro-3-deoxy-D-arabino-heptonate 7-phosphate + Orthophosphate

## Compounds
* H2O (C00001, H2O)
* Orthophosphate (C00009, H3PO4)
* Phosphoenolpyruvate (C00074, C3H5O6P)
* D-Erythrose 4-phosphate (C00279, C4H9O7P)
* 2-Dehydro-3-deoxy-D-arabino-heptonate 7-phosphate (C04691, C7H13O10P)

## Substrate-product pairs
* D-Erythrose 4-phosphate / 2-Dehydro-3-deoxy-D-arabino-heptonate 7-phosphate (RC00435)

## Pathways
* Phenylalanine, tyrosine and tryptophan biosynthesis (map00400)
* Metabolic pathways (map01100)
* Biosynthesis of secondary metabolites (map01110)
* Biosynthesis of amino acids (map01230)

## Modules
* Shikimate pathway, phosphoenolpyruvate + erythrose-4P => chorismate (M00022)

This reaction is phosphoenolpyruvate:D-erythrose-4-phosphate C-(1-carboxyvinyl)transferase (phosphate hydrolysing, 2-carboxy-2-oxoethyl-forming).
KEGG reaction R01826

## Enzymes
* 4.1.2.16 Transferred to (EC 2.5.1.54)

## Orthologs
* 3-deoxy-7-phosphoheptulonate synthase (aroF, aroG, K01626): budding yeast ARO4, ARO3; Arabidopsis AT1G22410, DHS2, DHS1; E. coli aroG, aroH, aroF
* 3-deoxy-7-phosphoheptulonate synthase (AROA2, aroA, K03856)
* 3-deoxy-7-phosphoheptulonate synthase / chorismate mutase (aroG, aroA, K13853)

## Comment
* multi-step reaction

## Cross-references
* RHEA: 14720
